MNXR149623: apigenin,[reduced NADPH---hemoprotein reductase]:oxygen oxidoreductase (3'-hydroxylating)

Reaction: luteolin + [Oxidized NADPH---hemoprotein reductase] + H2O = [Reduced NADPH---hemoprotein reductase] + O2 + apigenin
Not balanced or not checked.
Compounds:
- luteolin (MNXM1086; chebi:57545), C15H9O6, charge -1, SMILES O=C1C=C(C2=CC(O)=C(O)C=C2)OC2=CC([O-])=CC(O)=C12
- [Oxidized NADPH---hemoprotein reductase] (MNXM729103; keggC:C03161)
- H2O (WATER; mnx:WATER), H2O, charge 0, SMILES [H]O[H]
- [Reduced NADPH---hemoprotein reductase] (MNXM728239; keggC:C03024)
- O2 (MNXM735438; chebi:15379), O2, charge 0, SMILES O=O
- apigenin (MNXM879; chebi:58470), C15H9O5, charge -1, SMILES O=C1C=C(C2=CC=C(O)C=C2)OC2=C1C(O)=CC([O-])=C2
EC numbers: 1.14.14.81 (flavonoid 3',5'-hydroxylase); 1.14.14.82 (flavonoid 3'-monooxygenase)

The same reaction in each source database:
- KEGG R06537 (apigenin,[reduced NADPH---hemoprotein reductase]:oxygen oxidoreductase (3'-hydroxylating)): Apigenin + [Reduced NADPH---hemoprotein reductase] + Oxygen <=> Luteolin + [Oxidized NADPH---hemoprotein reductase] + H2O
